MMP3: innate immunity interactions
Curated in InnateDB. Organism: Homo sapiens.

Cleavage reaction involving SPARC and MMP3 (protein cleavage; SPARC as enzyme target, MMP3 as enzyme). protease assay, PMID 12867428
MMP3 interacts with ETS1 (physical association; MMP3 dna). chromatin immunoprecipitation assay, chondrocyte, articular cartilage, PMID 24111521
MMP3 interacts with NFKB1 (physical association). anti tag coimmunoprecipitation, epithelial cell, embryonic kidney cell line, PMID 24416274
MMP3 interacts with RELA (physical association). anti tag coimmunoprecipitation, epithelial cell, embryonic kidney cell line, PMID 24416274
MMP3 physically interacts with LGALS8 (physical interaction). pull down, PMID 12881409